GALECTIN signalling
Organism: Homo sapiens
Source: CellChatDB v2

Ligand -> receptor pairs (+ joins subunits):
1. LGALS9 -> PTPRC (secreted signaling; PMID 30120235)
2. LGALS9 -> HAVCR2 (secreted signaling; PMID 27192565)
3. LGALS9 -> CD44 (secreted signaling; PMID 25065622)
4. LGALS9 -> BCR+PTPRC+CD22 (secreted signaling; PMID 30120235)
5. LGALS9 -> P4HB (secreted signaling; PMID 21670307)

Ligand-side genes: LGALS9 (Galectin-9)
Receptor genes: BCR (Breakpoint cluster region protein); CD22 (B-cell receptor CD22); CD44 (CD44 antigen); HAVCR2 (Hepatitis A virus cellular receptor 2); P4HB (Protein disulfide-isomerase); PTPRC (Receptor-type tyrosine-protein phosphatase C)